Caption: HF can downregulate Akt/mTORC1 signaling pathway and repress Warburg effect, particularly, inhibit GLUT1 and HK-II through activation of 4EBP1. Accordingly, the glycolytic flux and TCA cycle flux are downregulated. Meanwhile, HF can inhibit the downstream of mTORC1 p70S6K for dampening PPP and lipid biosynthesis.
Paper: Halofuginone inhibits colorectal cancer growth through suppression of Akt/mTORC1 signaling and glucose metabolism. Guo-Qing Chen, et al. Oncotarget. 2015 Sep 15;6(27):24148-24162. PMC4695176, F6
Pathway figure: Halofuginone inhibits colorectal cancer growth through suppression of Akt/mTORC1 signaling and glucose metabolism
